A lipid-related gene of Saccharomyces cerevisiae S288c (LIPID MAPS Proteome Database).

GO component: integral component of membrane (IEA); vacuole (IEA)
Domains: FAS1 domain

The entry described above is YLR001C, hypothetical protein (Saccharomyces cerevisiae S288c).